MNXR149084: Tetradecanoyl-[acyl-carrier protein]:malonyl-CoA C-acyltransferase(decarboxylating, oxoacyl- and enoyl-reducing)

Reaction: NADH (MNXM10) + (2E)-Tetradecenoyl-[acp] (MNXM728724) = myristoyl-[acyl-carrier protein] (MNXM728548) + NAD(+) (MNXM8)
Not balanced or not checked.
EC numbers: 1.3.1.9 (enoyl-[acyl-carrier-protein] reductase (NADH)); 2.3.1.86 (fatty-acyl-CoA synthase system)

The same reaction in each source database:
- ModelSEED rxn05323 (Tetradecanoyl-[acyl-carrier protein]:malonyl-CoA C-acyltransferase(decarboxylating, oxoacyl- and enoyl-reducing); C-acyltransferase(decarboxylating, oxoacyl- and enoyl-reducing); R04966; Tetradecanoyl-[acyl-carrier protein]:malonyl-CoA; enoyl-[acyl-carrier protein] reductase [NADH], putative / NADH-dependent enoyl-ACP reductase, putative; tetradecanoyl-[acp]:NAD+ trans-2-oxidoreductase): NAD + Myristoyl-ACP = NADH + 2 H+ + (2E)-Tetradecenoyl-[acp]
- ModelSEED rxn31275 (enoyl-[acyl-carrier protein] reductase [NADH], chloroplast, putative / NADH-dependent enoyl-ACP reductase, putative; C-acyltransferase(decarboxylating, oxoacyl- and enoyl-reducing); R_R04966_p; Tetradecanoyl-[acyl-carrier protein]:malonyl-CoA; Tetradecanoyl-[acyl-carrier protein]:malonyl-CoA C-acyltransferase(decarboxylating, oxoacyl- and enoyl-reducing); enoyl-[acyl-carrier protein] reductase [NADH], putative / NADH-dependent enoyl-ACP reductase, putative; tetradecanoyl-[acp]:NAD+ trans-2-oxidoreductase): NAD + Myristoyl-ACP = NADH + 2 H+ + (2E)-Tetradecenoyl-[acp]
